MNXR133680: carbonyl reductase (NADPH)

Reaction: Unknown + NADP(+) = 4-Benzoylpyridine + NADPH
Not balanced or not checked.
Compounds:
- Unknown (MNXM1104963; sabiorkM:7)
- NADP(+) (MNXM5; chebi:58349), C21H25N7O17P3, charge -3, SMILES NC(=O)C1=CC=C[N+]([C@@H]2O[C@H](COP(=O)([O-])OP(=O)([O-])OC[C@H]3O[C@@H](N4C=NC5=C4N=CN=C5N)[C@H](OP(=O)([O-])[O-])[C@@H]3O)[C@@H](O)[C@H]2O)=C1
- 4-Benzoylpyridine (MNXM163678; chebi:194620), C12H9NO, charge 0, SMILES O=C(C1=CC=CC=C1)C1=CC=NC=C1
- NADPH (MNXM738702; chebi:57783), C21H26N7O17P3, charge -4, SMILES NC(=O)C1=CN([C@@H]2O[C@H](COP(=O)([O-])OP(=O)([O-])OC[C@H]3O[C@@H](N4C=NC5=C4N=CN=C5N)[C@H](OP(=O)([O-])[O-])[C@@H]3O)[C@@H](O)[C@H]2O)C=CC1
EC numbers: 1.1.1; 1.1.1.184 (carbonyl reductase (NADPH)); 1.1.1.213 (3alpha-hydroxysteroid dehydrogenase (Re-specific)); 1.1.1.50 (3alpha-hydroxysteroid 3-dehydrogenase (Si-specific))

The same reaction in each source database:
- SABIO-RK 8093: H+ + NADPH + 4-Benzoylpyridine = Unknown + NADP+
